Reaction: L-aspartate(1-) (CHEBI:29991) + ATP(4-) (CHEBI:30616) + ammonia (CHEBI:16134) => L-asparagine zwitterion (CHEBI:58048) + adenosine 5'-monophosphate(2-) (CHEBI:456215) + diphosphate(4-) (CHEBI:18361) + hydron (CHEBI:15378)

Mechanism proposal 1 (rating 3 of 3): The carboxylate group of the L-aspartate side chain acts as a nucleophile and attacks the alpha-phosphate of ATP in a substitution reaction that liberates pyrophosphate. Arg100 and Gln116 stabilise the intermediates formed. Asp46 deprotonates the ammonia molecule, which acts as a nucleophile to attack the carbonyl group (attached to the phosphate) of the L-aspartate in an addition reaction. Arg100 and Gln116 stabilise the intermediates formed. The tetrahedral intermediate collapses to reform the carbonyl, cleaving the P-O bond and liberating AMP and the L-asparagine. Asp46 donates its proton back to the free AMP. Arg100 and Gln116 stabilise the intermediates formed. An Mg(II) ion is also believed to be involved in catalysis, stabilising negative charges along with Arg100 and Gln116 in each transition state or intermediate, but this is not present in the crystal structure.
Step 1. The carboxylate group of the L-aspartate side chain acts as a nucleophile and attacks the alpha-phosphate of ATP in a substitution reaction that liberates pyrophosphate. Mg(II), Arg100 and Gln116 stabilise the intermediates formed.
Step 2. Asp46 deprotonates the ammonia molecule, which acts as a nucleophile to attack the carbonyl group (attached to the phosphate) of the L-aspartate in an addition reaction. Mg(II), Arg100 and Gln116 stabilise the intermediates formed.
Step 3. The oxyanion formed re-forms the carbonyl group, cleaving the P-O bond in a conjugate base elimination reaction liberating AMP and the L-asparagine. Asp46 donates its proton back to the liberated AMP. Mg(II), Arg100 and Gln116 stabilise the intermediates formed.
Chemical components: bimolecular nucleophilic addition, intermediate terminated, overall product formed, bimolecular nucleophilic substitution, native state of enzyme regenerated, unimolecular elimination by the conjugate base, intermediate collapse, dephosphorylation, overall reactant used, intermediate formation, proton transfer
References: doi:10.1021/ja990851a; (PMID:9437423); (PMID:1346128); (PMID:17962566); (PMID:24610810)

Catalytic residues:
- Asp235 (Asp235 in PDB 12as chain A, CATH 3.30.930.10): metal ligand
- Arg100 (Arg100 in PDB 12as chain A, CATH 3.30.930.10): electrostatic stabiliser, hydrogen bond donor
- Glu248 (Glu248 in PDB 12as chain A, CATH 3.30.930.10): metal ligand
- Asp46 (Asp46 in PDB 12as chain A, CATH 3.30.930.10): hydrogen bond acceptor, hydrogen bond donor, proton acceptor, proton donor
- Gln116 (Gln116 in PDB 12as chain A, CATH 3.30.930.10): electrostatic stabiliser, hydrogen bond donor
- Ser251 (Ser251 in PDB 12as chain A, CATH 3.30.930.10): electrostatic stabiliser
- Ser251 (Ser251 in PDB 12as chain A, CATH 3.30.930.10), main-C: electrostatic stabiliser

The enzyme is aspartate-ammonia ligase (EC 6.3.1.1), M-CSA entry 75. Reference protein: asnA (P00963) of Escherichia coli (strain K12).
L-asparagine synthetase in Escherichia coli converts L-aspartate and ammonia to L-asparagine, with the simultaneous hydrolysis of ATP to AMP and diphosphate. The reaction involves the formation of an aminoacyl-adenylate intermediate.
